Organism: Scheffersomyces stipitis (strain ATCC 58785 / CBS 6054 / NBRC 10063 / NRRL Y-11545) (Yeast) (Pichia stipitis)

Member: D-arabinitol 2-dehydrogenase [ribulose-forming], gene ARDH, UniProt P50167, EC 1.1.1.250
  D-arabinitol + NAD(+) = D-ribulose + NADH + H(+) [RHEA:17389]

Pathway: D-arabinitol metabolism (carbohydrate metabolism) in Scheffersomyces stipitis (strain ATCC 58785 / CBS 6054 / NBRC 10063 / NRRL Y-11545) (Yeast) (Pichia stipitis).
